MntR regulon
Kocuria rhizophila DC2201, RegPrecise 3

Biological process: Manganese homeostasis
Effector: Manganese ion, (Mn2+)
Regulator family: DtxR
Regulator locus tag: KRH_01250, KRH_19570
Regulog: MntR - Micrococcineae
Regulator type: Transcription factor
Regulation mode: repressor
Size: 3 genes in 1 operons
Method: comparative genomics reconstruction; positions are relative to the first gene's start codon

Regulated operons:
Operon mtsA-mtsB-mtsC
  Site: GTTCGGTACACCGAAC at -45 (score 5.7)
  mtsA (KRH_01300): Manganese ABC transporter, substrate-binding protein
  mtsB (KRH_01290): Manganese ABC transporter, ATP-binding protein
  mtsC (KRH_01280): Manganese ABC transporter, permease protein
